2,3-dimethoxy-1,4-naphthoquinone
Rattus norvegicus, Comparative Toxicogenomics Database, MeSH C063002

Interactions in context:
- 2,3-dimethoxy-1,4-naphthoquinone results in decreased expression of and results in decreased secretion of FN1 protein (PMID 19524604)

Effects on cell and tissue processes:
- 2,3-dimethoxy-1,4-naphthoquinone results in increased glutathione metabolic process, in Liver (PMID 20803752)
- [2,3-dimethoxy-1,4-naphthoquinone results in increased glutathione metabolic process] which results in decreased abundance of Glutathione, in Liver (PMID 20803752)
- [2,3-dimethoxy-1,4-naphthoquinone results in increased glutathione metabolic process] which results in increased abundance of Glutathione Disulfide, in Liver (PMID 20803752)
- Proadifen promotes the reaction [2,3-dimethoxy-1,4-naphthoquinone results in increased glutathione metabolic process], in Liver (PMID 20803752)
- Proadifen promotes the reaction [[2,3-dimethoxy-1,4-naphthoquinone results in increased glutathione metabolic process] which results in decreased abundance of Glutathione], in Liver (PMID 20803752)
- Proadifen promotes the reaction [[2,3-dimethoxy-1,4-naphthoquinone results in increased glutathione metabolic process] which results in increased abundance of Glutathione Disulfide], in Liver (PMID 20803752)
- 2,3-dimethoxy-1,4-naphthoquinone results in increased lipid oxidation, in Liver (PMID 20803752)
- [2,3-dimethoxy-1,4-naphthoquinone results in increased lipid oxidation] which results in increased abundance of Thiobarbituric Acid Reactive Substances, in Liver (PMID 20803752)
- Proadifen promotes the reaction [2,3-dimethoxy-1,4-naphthoquinone results in increased lipid oxidation], in Liver (PMID 20803752)
- Proadifen promotes the reaction [[2,3-dimethoxy-1,4-naphthoquinone results in increased lipid oxidation] which results in increased abundance of Thiobarbituric Acid Reactive Substances], in Liver (PMID 20803752)
- alpha-Tocopherol inhibits the reaction [[Proadifen results in increased response to toxic substance] which results in increased susceptibility to 2,3-dimethoxy-1,4-naphthoquinone], in Liver (PMID 20803752)
- [alpha-Tocopherol results in decreased response to toxic substance] which results in decreased susceptibility to 2,3-dimethoxy-1,4-naphthoquinone, in Liver (PMID 20803752)
- [Cimetidine results in increased response to toxic substance] which results in increased susceptibility to 2,3-dimethoxy-1,4-naphthoquinone, in Liver (PMID 20803752)
- [Ketoconazole results in increased response to toxic substance] which results in increased susceptibility to 2,3-dimethoxy-1,4-naphthoquinone, in Liver (PMID 20803752)
- [Proadifen results in increased response to toxic substance] which results in increased susceptibility to 2,3-dimethoxy-1,4-naphthoquinone, in Liver (PMID 20803752)
